A revised model for GR quaternary structure dynamics
More than meets the dimer: What is the quaternary structure of the glucocorticoid receptor?. Diego M. Presman, et al. Transcription. 2017;8(1):32-39. PMC5279712, F1

A revised model for GR quaternary structure dynamics. In the absence of ligand, the monomeric cytoplasmic GR forms a heterocomplex with Hsp90, Hsp70, FKBP51, and other proteins (not shown). (1) Ligand binding (GC) induces a conformational change in the GR that leads to either FKBP51-FKBP52 exchange within the heterocomplex, or the complete dissociation from the complex (2). At least two mechanisms appear to regulate the influx of GR molecules to the nuclear compartment: a microtubule/Hsp90 dependent pathway (3b, microtubule not shown) and a microtubule/Hsp90 independent pathway (3a, 3c). Early in vivo studies suggests that GR is a dimer before translocation (3a) but a monomeric population cannot be rule out (3c). Nucleoplasmic GR appears to be mostly dimeric, with at least two contact surfaces localized in the LBD (shown in green) and the DBD (D-loop, shown in black). The interaction with specify response elements (GREs) is very dynamic (4), in the order of seconds. DNA induces an allosteric change in the receptor's DBD domain (D-loop shown in red) which triggers a conformational change in the LBD, allowing the formation of tetramers, either in a head-to-head (5a) or head-to-tail (5b) configuration. GR tetramers also exchange dynamically with DNA (6) and, if it is the tetramer the quaternary structure that detaches from DNA, then the dissociation into dimers should occur at a much faster temporal scale (7), to account for the mostly complete population of dimers observed in the nucleoplasm. This highly dynamic regulation occurs in the context of a chromatin landscape. We speculate that a head-to-tail configuration (5b) may assist in bridging different points in the genome, thus favoring a looping mechanism between distant regulatory sites.
